MNXR111180: beta-cryptoxanthin,reduced ferredoxin [iron-sulfur] cluster:oxygen 3-oxidoreductase

Reaction: all-trans-zeaxanthin + 2 an oxidized ferredoxin [iron-sulfur] cluster + H2O = 2 a reduced ferredoxin [iron-sulfur] cluster + 2 H(+) + beta-cryptoxanthin + O2
Mass and charge balanced.
Compounds:
- all-trans-zeaxanthin (MNXM1364630; chebi:27547), C40H56O2, charge 0, SMILES CC1=C(/C=C/C(C)=C/C=C/C(C)=C/C=C/C=C(C)/C=C/C=C(C)/C=C/C2=C(C)C[C@@H](O)CC2(C)C)C(C)(C)C[C@H](O)C1
- an oxidized ferredoxin [iron-sulfur] cluster (MNXM178; metacycM:Oxidized-ferredoxins), Fe2S2*8, charge 2, SMILES [*][*][Fe+3]1([*][*])[S-2][Fe+3]([*][*])([*][*])[S-2]1
- H2O (WATER; mnx:WATER), H2O, charge 0, SMILES [H]O[H]
- a reduced ferredoxin [iron-sulfur] cluster (MNXM169; metacycM:Reduced-ferredoxins), Fe2S2*8, charge 1, SMILES [*][*][Fe+2]1([*][*])[S-2][Fe+3]([*][*])([*][*])[S-2]1
- H(+) (MNXM1; mnx:PROTON), H, charge 1, SMILES [H+]
- beta-cryptoxanthin (MNXM729605; chebi:10362), C40H56O, charge 0, SMILES CC1=C(/C=C/C(C)=C/C=C/C(C)=C/C=C/C=C(C)/C=C/C=C(C)/C=C/C2=C(C)C[C@@H](O)CC2(C)C)C(C)(C)CCC1
- O2 (MNXM735438; chebi:15379), O2, charge 0, SMILES O=O
EC numbers: 1.14.-.-; 1.14.13.-; 1.14.15.24 (beta-carotene 3-hydroxylase)

The same reaction in each source database:
- KEGG R07559 (beta-cryptoxanthin,reduced ferredoxin [iron-sulfur] cluster:oxygen 3-oxidoreductase): beta-Cryptoxanthin + 2 Reduced ferredoxin + H+ + Oxygen <=> Zeaxanthin + 2 Oxidized ferredoxin + H2O
- MetaCyc RXN-8026 (CrtZ; beta-carotene,NADH:oxygen 3-oxidoreductase): beta-cryptoxanthin + dioxygen + 2 a reduced ferredoxin [iron-sulfur] cluster + 2 H+ => zeaxanthin + H2O + 2 an oxidized ferredoxin [iron-sulfur] cluster
